# Lysine regulon

Organism: Vibrio parahaemolyticus RIMD 2210633
Source: RegPrecise 3
Regulator type: RNA regulatory element
Size: 2 genes in 2 operons
Method: comparative genomics reconstruction; positions are relative to the first gene's start codon

Regulated operons:
Operon lysC
  Element: TATGTAGAAGAGGAG... at -280 (score 79.6)
  lysC (VP2715): Aspartokinase (EC 2.7.2.4)
Operon lysW
  Element: GTTGCCGTAGAGGCG... at -293 (score 127)
  lysW (VP1134): Predicted lysine transporter, NhaC family

Biological process: Lysine biosynthesis
Effector: Lysine
Regulator family: RF00168
Regulog: Lysine - Vibrionales
